Pathway: lipoprotein biosynthesis (diacylglyceryl transfer)
Organism: Prochlorococcus marinus (strain MIT 9515)

Class: Protein modification

Member: Phosphatidylglycerol--prolipoprotein diacylglyceryl transferase, gene lgt (P9515_05241), UniProt A2BVC2, EC 2.5.1.145
  L-cysteinyl-[prolipoprotein] + a 1,2-diacyl-sn-glycero-3-phospho-(1'-sn-glycerol) = an S-1,2-diacyl-sn-glyceryl-L-cysteinyl-[prolipoprotein] + sn-glycerol 1-phosphate + H(+) [RHEA:56712]
  Location: Cell inner membrane; Multi-pass membrane protein
  Function: Catalyzes the transfer of the diacylglyceryl group from phosphatidylglycerol to the sulfhydryl group of the N-terminal cysteine of a prolipoprotein, the first step in the formation of mature lipoproteins.
  Evidence for the pathway: by sequence model
